# ArgR regulon

Organism: Corynebacterium urealyticum DSM 7109
Source: RegPrecise 3
Regulator type: Transcription factor
Regulation mode: repressor
Size: 8 genes in 1 operons
Method: comparative genomics reconstruction; positions are relative to the first gene's start codon

Regulated operons:
- argC-argJ-argB-argD-argF-argR-argG-argH. Sites: TGTATATTTTGCA at -62 (score 5); TGTATATATTGCA at -43 (score 4.9). Genes: argC (cur_1117): N-acetyl-gamma-glutamyl-phosphate reductase (EC 1.2.1.38); argJ (cur_1116): Glutamate N-acetyltransferase (EC 2.3.1.35) / N-acetylglutamate synthase (EC 2.3.1.1); argB (cur_1115): Acetylglutamate kinase (EC 2.7.2.8); argD (cur_1114): Acetylornithine aminotransferase (EC 2.6.1.11); argF (cur_1113): Ornithine carbamoyltransferase (EC 2.1.3.3); argR (cur_1112): Arginine pathway regulatory protein ArgR, repressor of arg regulon; argG (cur_1111): Argininosuccinate synthase (EC 6.3.4.5); argH (cur_1110): Argininosuccinate lyase (EC 4.3.2.1).

Biological process: Arginine biosynthesis
Effector: Arginine
Regulator family: ArgR
Regulator locus tag: cur_1112
Regulog: ArgR - Corynebacteriaceae
